# The Actinobacterial Nutrient-sensing Signal Transduction Pathway Controlling Glutamate Metabolism (SigT) Family (TC 9.B.321)

Transporter Classification Database family. Class 9: Incompletely Characterized Transport Systems; subclass 9.B: Putative transport proteins. 2 transport systems.

9.B.321.1.1  Signal transduction pathway involved a periplasmic receptor, probably a lipoprotein, GlnH, specific for at least 3 amino acids, glu, asp and gln, a transmembrane protein with 5 TMSs, GlnX, and a cytoplasmic protein kinase, PknG that phosphorylates a trascriptional regulator, GarA (Bhattacharyya et al. 2018).
  Example: Four constituent signal transduction pathway of Mycobacterium tuberculosis
  Proteins: glnH (P96257) - Probable glutamine-binding lipoprotein GlnH (GLNBP) - Mycobacterium tuberculosis; pknG (P65729) - Serine/threonine-protein kinase PknG - Mycobacterium bovis (strain ATCC BAA-935 / AF2122/97); garA (P9WJA9) - Glycogen accumulation regulator GarA - Mycobacterium tuberculosis (strain ATCC 25618 / H37Rv); Rv0412c (P96258) - Possible conserved membrane protein - Mycobacterium tuberculosis
  Structures: 6H1U, 6H20, 6H2T, 2KFU, 6I2P

9.B.321.1.2  Homologues of TC# 9.B.321.1.1 including the transmembrane protein, GlnX (TAG98393), the kinase, KpnG (TAG98397), and the transcriptional regulator phosphorylated by PknG, GarA (TAG98394), all within a single gene cluster. The other proteins within this cluster are also included under this TC#. These include (1) a VWA domain-containing protein of 0 TMSs with similarity to E-ClC family members (TC# 1.A.13; TAG98395; 426 aas; 0 TMSs), a zinc ribbon domain-containing protein of 324 aas and 0 TMSs (like TC# 9.B.250.1.4) and a DedA protein (like TC#9.B.27.2.4) of 207 aas and 5 or 6 TMSs (TAG98398).
  Example: Homologues of TC# 9.B.321.1.1 in Oscillatoriales cyanobacterium
  Proteins: TAG98393 - TAG98393.1 hypothetical protein EAZ19_03590 - Oscillatoriales cyanobacterium - 5 TMS; TAG98394 - TAG98394.1 FHA domain-containing protein - Oscillatoriales cyanobacterium; TAG98395 - TAG98395.1 VWA domain-containing protein - Oscillatoriales cyanobacterium; TAG98398 - TAG98398.1 DedA family protein - Oscillatoriales cyanobacterium - 5 TMS; TAG98396 - TAG98396.1 zinc-ribbon domain-containing protein - Oscillatoriales cyanobacterium; TAG98397 - TAG98397.1 hypothetical protein EAZ19_03610 - Oscillatoriales cyanobacterium